hsa-miR-3183
Homo sapiens, miRTarBase

Content: experimentally tested microRNA to target interactions; genes are those of the organism named

Weak evidence from HITS-CLIP, PMID 19536157 (50):
- ACADL (acyl-CoA dehydrogenase long chain)
- AMOTL2 (angiomotin like 2)
- ANKMY1 (ankyrin repeat and MYND domain containing 1)
- ASIC4 (acid sensing ion channel subunit family member 4)
- ATP2B1 (ATPase plasma membrane Ca2+ transporting 1)
- B4GALNT3 (beta-1,4-N-acetyl-galactosaminyltransferase 3)
- BACE2 (beta-secretase 2)
- BKGD (beta-keto-L-gulonate decarboxylase)
- CARHSP1 (calcium regulated heat stable protein 1)
- CCBE1 (collagen and calcium binding EGF domains 1)
- CDH8 (cadherin 8)
- CMKLR1 (chemerin chemokine-like receptor 1)
- CRAMP1 (cramped chromatin regulator 1)
- CRTC1 (CREB regulated transcription coactivator 1)
- DPYSL5 (dihydropyrimidinase like 5)
- EDN2 (endothelin 2)
- EMCN (endomucin)
- EXO5 (exonuclease 5)
- GALNT10 (polypeptide N-acetylgalactosaminyltransferase 10)
- GGA1 (golgi associated, gamma adaptin ear containing, ARF binding protein 1)
- GMPR (guanosine monophosphate reductase)
- GRIN2A (glutamate ionotropic receptor NMDA type subunit 2A)
- GYS1 (glycogen synthase 1)
- IFNAR2 (interferon alpha and beta receptor subunit 2)
- KCNC3 (potassium voltage-gated channel subfamily C member 3)
- LDLRAD4 (low density lipoprotein receptor class A domain containing 4)
- LHX5 (LIM homeobox 5)
- MACC1 (MET transcriptional regulator MACC1)
- MAPK1 (mitogen-activated protein kinase 1)
- MTPN (myotrophin)
- NAT14 (N-acetyltransferase 14 (putative))
- NOAZFP (nucleolar atypical zinc finger)
- OPA3 (outer mitochondrial membrane lipid metabolism regulator OPA3)
- PKDREJ (polycystin family receptor for egg jelly)
- POU6F1 (POU class 6 homeobox 1)
- PPP6R1 (protein phosphatase 6 regulatory subunit 1)
- PSG4 (pregnancy specific beta-1-glycoprotein 4)
- RHOA (ras homolog family member A)
- SETD1A (SET domain containing 1A, histone lysine methyltransferase)
- SLC16A5 (solute carrier family 16 member 5)
- STK40 (serine/threonine kinase 40)
- TMEM178B (transmembrane protein 178B)
- TMPRSS5 (transmembrane serine protease 5)
- TTLL11 (tubulin tyrosine ligase like 11)
- TYW3 (tRNA-yW synthesizing protein 3 homolog)
- ZBTB39 (zinc finger and BTB domain containing 39)
- ZNF391 (zinc finger protein 391)
- ZNF470 (zinc finger protein 470)
- ZSCAN16 (zinc finger and SCAN domain containing 16)
- ZSWIM9 (zinc finger SWIM-type containing 9)

Weak evidence from HITS-CLIP, PMID 21572407 (1):
- VCAM1 (vascular cell adhesion molecule 1)

Weak evidence from HITS-CLIP, PMID 23313552 (7):
HNRNPA1, HNRNPA1L2, SPRING1, TFRC, RREB1, ZNF185, GTF3C4

Weak evidence from HITS-CLIP, PMID 23824327 (138):
- A4GALT (alpha 1,4-galactosyltransferase (P1PK blood group))
- ABCC12 (ATP binding cassette subfamily C member 12)
- ABI2 (abl interactor 2)
- ACSBG1 (acyl-CoA synthetase bubblegum family member 1)
- ACTN2 (actinin alpha 2)
- ADAM19 (ADAM metallopeptidase domain 19)
- ADCY6 (adenylate cyclase 6)
- AIFM2 (AIF family member 2, ferroptosis suppressor)
- ASAH2B (N-acylsphingosine amidohydrolase 2B)
- ATP9A (ATPase phospholipid transporting 9A)
- BARHL2 (BarH like homeobox 2)
- BNC2 (basonuclin zinc finger protein 2)
- C8orf33 (chromosome 8 open reading frame 33)
- CALHM5 (calcium homeostasis modulator family member 5)
- CAMK2N1 (calcium/calmodulin dependent protein kinase II inhibitor 1)
- CATSPER4 (cation channel sperm associated 4)
- CCDC174 (coiled-coil domain containing 174)
- CCDC93 (CCC complex scaffolding subunit CCDC93)
- CCR5 (C-C motif chemokine receptor 5)
- CDC42EP4 (CDC42 effector protein 4)
- CEP104 (centrosomal protein 104)
- CFAP97D1 (CFAP97 domain containing 1)
- CHCHD3 (coiled-coil-helix-coiled-coil-helix domain containing 3)
- CMBL (carboxymethylenebutenolidase homolog)
- CPXM2 (carboxypeptidase X, M14 family member 2)
- CREBBP (CREB binding lysine acetyltransferase)
- CYBB (cytochrome b-245 beta chain)
- DENR (density regulated re-initiation and release factor)
- DEPP1 (DEPP autophagy regulator 1)
- DHTKD1 (dehydrogenase E1 and transketolase domain containing 1)
- DIAPH1 (diaphanous related formin 1)
- DNAH10OS (dynein axonemal heavy chain 10 opposite strand)
- DPY19L1 (dpy-19 like C-mannosyltransferase 1)
- DTHD1 (death domain containing 1)
- EFTUD2 (elongation factor Tu GTP binding domain containing 2)
- EHD4 (EH domain containing 4)
- EPPIN (epididymal peptidase inhibitor)
- EPPIN-WFDC6 (EPPIN-WFDC6 readthrough)
- ETV3 (ETS variant transcription factor 3)
- FAM110A (family with sequence similarity 110 member A)
- FBXO9 (F-box protein 9)
- FCRL4 (Fc receptor like 4)
- FOXE1 (forkhead box E1)
- FOXL1 (forkhead box L1)
- FRMD6 (FERM domain containing 6)
- GDAP1L1 (ganglioside induced differentiation associated protein 1 like 1)
- GOSR2 (golgi SNAP receptor complex member 2)
- GPR37L1 (G protein-coupled receptor 37 like 1)
- GRID1 (glutamate ionotropic receptor delta type subunit 1)
- HIVEP3 (HIVEP zinc finger 3)
- IFT38 (intraflagellar transport 38)
- IGLON5 (IgLON family member 5)
- ITGA1 (integrin subunit alpha 1)
- ITK (IL2 inducible T cell kinase)
- KANSL1 (KAT8 regulatory NSL complex subunit 1)
- KCNN3 (potassium calcium-activated channel subfamily N member 3)
- KIAA0408 (KIAA0408)
- KLHL21 (kelch like family member 21)
- KRT32 (keratin 32)
- MAP3K9 (mitogen-activated protein kinase kinase kinase 9)
- MTCL3 (MTCL family member 3)
- MTFR1L (mitochondrial fission regulator 1 like)
- MTSS1 (MTSS I-BAR domain containing 1)
- MYOCD (myocardin)
- MYPN (myopalladin)
- NDNF (neuron derived neurotrophic factor)
- NDUFB5 (NADH:ubiquinone oxidoreductase subunit B5)
- NFAM1 (NFAT activating protein with ITAM motif 1)
- NLRP9 (NLR family pyrin domain containing 9)
- NUDT5 (nudix hydrolase 5)
- ONECUT3 (one cut homeobox 3)
- OR6A2 (olfactory receptor family 6 subfamily A member 2)
- OXSR1 (oxidative stress responsive kinase 1)
- PAIP2B (poly(A) binding protein interacting protein 2B)
- PAK3 (p21 (RAC1) activated kinase 3)
- PANK1 (pantothenate kinase 1)
- PANK3 (pantothenate kinase 3)
- PCP4L1 (Purkinje cell protein 4 like 1)
- PHAX (phosphorylated adaptor for RNA export)
- PHF21B (PHD finger protein 21B)
- PITPNM3 (PITPNM family member 3)
- PKHD1L1 (PKHD1 like 1)
- PLCXD3 (phosphatidylinositol specific phospholipase C X domain containing 3)
- PLSCR1 (phospholipid scramblase 1)
- PLXNA3 (plexin A3)
- POLR3D (RNA polymerase III subunit D)
- POU3F1 (POU class 3 homeobox 1)
- PRLR (prolactin receptor)
- PSMB5 (proteasome 20S subunit beta 5)
- PTGDR2 (prostaglandin D2 receptor 2)
- PTPN14 (protein tyrosine phosphatase non-receptor type 14)
- QPRT (quinolinate phosphoribosyltransferase)
- RAB13 (RAB13, member RAS oncogene family)
- RAB17 (RAB17, member RAS oncogene family)
- RAB8A (RAB8A, member RAS oncogene family)
- RALY (RALY heterogeneous nuclear ribonucleoprotein)
- RRM2 (ribonucleotide reductase regulatory subunit M2)
- SDHAF2 (succinate dehydrogenase complex assembly factor 2)
- SEL1L3 (SEL1L family member 3)
- SERPINA3 (serpin family A member 3)
- SHISA6 (shisa family member 6)
- SHOX (SHOX homeobox)
- SKI (SKI proto-oncogene)
- SLC27A4 (solute carrier family 27 member 4)
- SLC4A1 (solute carrier family 4 member 1 (Diego blood group))
- SLCO5A1 (solute carrier organic anion transporter family member 5A1)
- SMARCE1 (SWI/SNF related BAF chromatin remodeling complex subunit E1)
- SMG7 (SMG7 nonsense mediated mRNA decay factor)
- SORCS2 (sortilin related VPS10 domain containing receptor 2)
- STC1 (stanniocalcin 1)
- SYNRG (synergin gamma)
- TBL2 (transducin beta like 2)
- TDRD6 (tudor domain containing 6)
- TGFBR3 (transforming growth factor beta receptor 3)
- THBS2 (thrombospondin 2)
- TIMM10 (translocase of inner mitochondrial membrane 10)
- TMCC2 (transmembrane and coiled-coil domain family 2)
- TMCO1 (transmembrane and coiled-coil domains 1)
- TMEM151B (transmembrane protein 151B)
- TMEM170A (transmembrane protein 170A)
- TMEM233 (transmembrane protein 233)
- TMEM239 (transmembrane protein 239)
- TMEM45B (transmembrane protein 45B)
- TRAPPC2L (trafficking protein particle complex subunit 2L)
- TRIM66 (tripartite motif containing 66)
- TXLNB (taxilin beta)
- UBXN2A (UBX domain protein 2A)
- UHMK1 (U2AF homology motif kinase 1)
- URGCP-MRPS24 (URGCP-MRPS24 readthrough)
- VPS13D (vacuolar protein sorting 13 homolog D)
- WNT4 (Wnt family member 4)
- XKR4 (XK related 4)
- ZCCHC2 (zinc finger CCHC-type containing 2)
- ZNF281 (zinc finger protein 281)
- ZNF286A (zinc finger protein 286A)
- ZNF516 (zinc finger protein 516)
- ZNF518B (zinc finger protein 518B)
- ZNF85 (zinc finger protein 85)

Weak evidence from HITS-CLIP, PMID 24906430 (2):
ASAH2 LINS1

Weak evidence from HITS-CLIP, PMID 28735896 (1):
ERC1

Weak evidence from PAR-CLIP, PMID 20371350 (1):
- EFHC1 (EF-hand domain containing 1)

Weak evidence from PAR-CLIP, PMID 22012620 (4):
- AHSA2P (activator of HSP90 ATPase homolog 2, pseudogene)
- PDZD8 (PDZ domain containing 8)
- PEX5L (peroxisomal biogenesis factor 5 like)
- RUNX1 (RUNX family transcription factor 1)

Weak evidence from PAR-CLIP, PMID 23446348 (1):
ARHGDIA

Weak evidence from PAR-CLIP, PMID 23592263 (4):
- NACC1 (nucleus accumbens associated 1)
- ADRB1 (adrenoceptor beta 1)
- NAA50 (N-alpha-acetyltransferase 50, NatE catalytic subunit)
- SETD1B (SET domain containing 1B, histone lysine methyltransferase)

Weak evidence from PAR-CLIP, PMID 24398324 (1):
VAV3

Weak evidence from PAR-CLIP, PMID 26701625 (2):
HDGF, HLA-C
